ZSCAN21
Organism: Homo sapiens
Identifier: Q9Y5A6
Protein name: Zinc finger and SCAN domain-containing protein 21

Regulation collected from pathway and interaction resources:
Binding partners, no direction known: GRAP2 [HINT, HuRI, IntAct; PMID 33961781, 32296183]; KRTAP10-8 [HuRI, IntAct; PMID 25416956, 32296183]; SCAND1 [HINT, HPRD; PMID 16540086, 33961781]; ZKSCAN4 [HINT, HuRI, IntAct; PMID 33961781, 32296183]; ZNF213 [HINT, HuRI, IntAct; PMID 33961781, 32296183]; ZNF24 [HINT, HuRI, IntAct; PMID 33961781, 25416956, 32296183]; ZNF446 [HINT, HuRI, IntAct; PMID 31403225, 33961781, 25416956, 32296183]; ZNF496 [HuRI, IntAct; PMID 25416956, 32296183]; ZSCAN23 [HINT, HuRI, IntAct; PMID 33961781, 32296183]

Intercellular roles and location: intracellular